MNXR145990: Phosphatidylglycerol synthase (n-C16:1)

Reaction: CMP + Phosphatidylglycerophosphate (dihexadec-9-enoyl, n-C16:1) = sn-glycerol 3-phosphate + CDP-1,2-dihexadec-9-enoylglycerol
Mass and charge balanced.
Compounds:
- CMP (MNXM1103302; chebi:60377), C9H12N3O8P, charge -2, SMILES NC1=NC(=O)N([C@@H]2O[C@H](COP(=O)([O-])[O-])[C@@H](O)[C@H]2O)C=C1
- Phosphatidylglycerophosphate (dihexadec-9-enoyl, n-C16:1) (MNXM739994; biggM:pgp161), C38H70O13P2, charge -2, SMILES CCCCCCC=CCCCCCCCC(=O)OCC(COP(=O)([O-])OCC(O)COP(=O)([O-])O)OC(=O)CCCCCCCC=CCCCCCC
- sn-glycerol 3-phosphate (MNXM66; chebi:57597), C3H7O6P, charge -2, SMILES O=P([O-])([O-])OC[C@H](O)CO
- CDP-1,2-dihexadec-9-enoylglycerol (MNXM736316; biggM:cdpdhdec9eg), C44H75N3O15P2, charge -2, SMILES CCCCCCC=CCCCCCCCC(=O)OCC(COP(=O)([O-])OP(=O)([O-])OCC1OC(N2C=CC(N)=NC2=O)C(O)C1O)OC(=O)CCCCCCCC=CCCCCCC
EC numbers: 2.7.8.5 (CDP-diacylglycerol--glycerol-3-phosphate 1-phosphatidyltransferase)

The same reaction in each source database:
- BiGG PGSA161 (Phosphatidylglycerol synthase (n-C16:1)): CMP C9H12N3O8P + H+ + Phosphatidylglycerophosphate (dihexadec-9-enoyl, n-C16:1) = CDP-1,2-dihexadec-9-enoylglycerol + Glycerol 3-phosphate
